One subsystem of iBWG_1329, a genome-scale metabolic model of Escherichia coli BW2952: 47 reactions and 25 genes.

- 1,4-alpha-D-glucan [extracellular space] → 1,4-alpha-D-glucan [periplasm]. 1,4-alpha-D-glucan transport via diffusion (extracellular to periplasm) irreversible (EC 2.4.1.161), encoded by lamB [BWG_RS20785].
- N-Acetylneuraminate [extracellular space] ⇌ N-Acetylneuraminate [periplasm]. N-acetylneuraminate transport via diffusion (extracellular to periplasm), encoded by BWG_4009 or BWG_RS04355 or BWG_RS10995.
- Adenosine [extracellular space] ⇌ Adenosine [periplasm]. Adenosine transport via diffusion (extracellular to periplasm), encoded by BWG_RS01660.
- Adenosylcobalamin [extracellular space] + H+ [periplasm] → Adenosylcobalamin [periplasm] + H+ [cytosol]. Adenosylcobalimin transport via ton system (extermal), encoded by BWG_RS20070 and (BWG_RS05980 and BWG_RS15055 and BWG_RS15060).
- Aerobactin minus Fe3 [periplasm] + H+ [periplasm] → Aerobactin minus Fe3 [extracellular space] + H+ [cytosol]. Aerobactin secretion (to extracellular), no gene assigned.
- Aerobactin [extracellular space] + H+ [periplasm] → Aerobactin [periplasm] + H+ [cytosol]. Aerobactin transport via ton system (extracellular), no gene assigned.
- Cob(I)alamin [extracellular space] + H+ [periplasm] → Cob(I)alamin [periplasm] + H+ [cytosol]. Cob(1)alamin transport via ton system (extermal), encoded by BWG_RS20070 and (BWG_RS05980 and BWG_RS15055 and BWG_RS15060).
- Cobinamide [extracellular space] + H+ [periplasm] → Cobinamide [periplasm] + H+ [cytosol]. Cobinamide transport via ton system (extermal), encoded by BWG_RS20070 and (BWG_RS05980 and BWG_RS15055 and BWG_RS15060).
- Cu+ [cytosol] + H+ [extracellular space] → Cu+ [extracellular space] + H+ [cytosol]. Copper transport out via proton antiport, encoded by BWG_RS02495 and BWG_RS02500 and BWG_RS02505 and BWG_RS02510.
- Coprogen [extracellular space] + H+ [periplasm] → Coprogen [periplasm] + H+ [cytosol]. Coprogen transport via ton system (extracellular), encoded by BWG_RS05275 and (BWG_RS05980 and BWG_RS15055 and BWG_RS15060).
- Chloramphenicol [periplasm] + H+ [periplasm] → Chloramphenicol [extracellular space] + H+ [cytosol]. Chloramphenicol transport via TolC system, encoded by BWG_RS01920 and BWG_RS12315 and BWG_RS15205.
- Deoxyadenosine [extracellular space] ⇌ Deoxyadenosine [periplasm]. Deoxyadenosine transport via diffusion (extracellular to periplasm), encoded by BWG_RS01660.
- Dodecanoate (n-C12:0) [extracellular space] → Dodecanoate (n-C12:0) [periplasm]. Fatty acid (dodecanoate) transport via facilitated irreversible diffusion (extracellular to periplasm), encoded by BWG_RS11665.
- Deoxycytidine [extracellular space] ⇌ Deoxycytidine [periplasm]. Deoxycytidine transport via diffusion (extracellular to periplasm), encoded by BWG_RS01660.
- Deoxyuridine [extracellular space] ⇌ Deoxyuridine [periplasm]. Deoxyuridine transport via diffusion (extracellular to periplasm), encoded by BWG_RS01660.
- Doxorubicin [periplasm] + H+ [periplasm] → Doxorubicin [extracellular space] + H+ [cytosol]. Doxorubicin transport via TolC system, encoded by BWG_RS01920 and BWG_RS12315 and BWG_RS15205.
- Ferrichrome [extracellular space] + H+ [periplasm] → Ferrichrome [periplasm] + H+ [cytosol]. Ferrichrome transport via ton system (extracellular), encoded by BWG_RS00765 and (BWG_RS05980 and BWG_RS15055 and BWG_RS15060).
- Fe-enterobactin [extracellular space] + H+ [periplasm] → Fe-enterobactin [periplasm] + H+ [cytosol]. Fe-enterobactin transport via ton system (extracellular), encoded by BWG_RS02565 and (BWG_RS05980 and BWG_RS15055 and BWG_RS15060).
- Generic ferrioxamine-Fe-III [extracellular space] + H+ [periplasm] → Generic ferrioxamine-Fe-III [periplasm] + H+ [cytosol]. Ferroxamine transport via ton system (extracellular), encoded by BWG_RS00765 and (BWG_RS05980 and BWG_RS15055 and BWG_RS15060).
- Fe(III)dicitrate [extracellular space] + H+ [periplasm] → Fe(III)dicitrate [periplasm] + H+ [cytosol]. Ferric-dicitrate transport via ton system (extracellular), encoded by BWG_RS22110 and (BWG_RS05980 and BWG_RS15055 and BWG_RS15060).
- Fe(III)hydroxamate [extracellular space] + H+ [periplasm] → Fe(III)hydroxamate [periplasm] + H+ [cytosol]. Fe(III)hydroxamine transport via ton system (extracellular), encoded by BWG_RS00765 and (BWG_RS05980 and BWG_RS15055 and BWG_RS15060).
- Fusidic acid [periplasm] + H+ [periplasm] → Fusidic acid [extracellular space] + H+ [cytosol]. Fusidic acid transport via TolC system, encoded by BWG_RS01920 and BWG_RS12315 and BWG_RS15205.
- D-Glucose [extracellular space] → D-Glucose [periplasm]. Glucose transport via diffusion (extracellular to periplasm), encoded by lamB [BWG_RS20785].
- Guanine [extracellular space] ⇌ Guanine [periplasm]. Guanine transport via diffusion (extracellular to periplasm), encoded by BWG_RS01660.
- Hexadecanoate (n-C16:0) [extracellular space] → Hexadecanoate (n-C16:0) [periplasm]. Hexadecanoate transport via facilitated irreversible diffusion (extracellular to periplasm), encoded by BWG_RS11665.
- Hexadecenoate (n-C16:1) [extracellular space] → Hexadecenoate (n-C16:1) [periplasm]. Hexadecenoate transport via facilitated irreversible diffusion (extracellular to periplasm), encoded by BWG_RS11665.
- Inosine [extracellular space] ⇌ Inosine [periplasm]. Inosine transport via diffusion (extracellular to periplasm), encoded by BWG_RS01660.
- Maltohexaose [extracellular space] → Maltohexaose [periplasm]. Maltohexaose transport via diffusion (extracellular to periplasm) irreversible, encoded by lamB [BWG_RS20785].
- Maltopentaose [extracellular space] → Maltopentaose [periplasm]. MaltopentaoseMaltotriose transport via diffusion (extracellular to periplasm) irreversible, encoded by lamB [BWG_RS20785].
- Maltotriose [extracellular space] → Maltotriose [periplasm]. Maltotriose transport via diffusion (extracellular to periplasm) irreversible, encoded by lamB [BWG_RS20785].
- Maltotetraose [extracellular space] → Maltotetraose [periplasm]. MaltotetraoseMaltotriose transport via diffusion (extracellular to periplasm) irreversible, encoded by lamB [BWG_RS20785].
- Maltose [extracellular space] → Maltose [periplasm]. MaltoseMaltotriose transport via diffusion (extracellular to periplasm) irreversible, encoded by lamB [BWG_RS20785].
- Myo-Inositol hexakisphosphate [extracellular space] → Myo-Inositol hexakisphosphate [periplasm]. Myo-inositol phosphate transport via diffusion (extracellular to periplasm), no gene assigned.
- H+ [periplasm] + Minocycline [periplasm] → H+ [cytosol] + Minocycline [extracellular space]. Minocycline transport via TolC system, encoded by BWG_RS01920 and BWG_RS12315 and BWG_RS15205.
- Octadecanoate (n-C18:0) [extracellular space] → Octadecanoate (n-C18:0) [periplasm]. Octadecanoate transport via facilitated irreversible diffusion (extracellular to periplasm), encoded by BWG_RS11665.
- Octadecenoate (n-C18:1) [extracellular space] → Octadecenoate (n-C18:1) [periplasm]. Octadecenoate (n-C18:1) transport via facilitated irreversible diffusion (extracellular to periplasm), encoded by BWG_RS11665.
- Protoheme [periplasm] → Protoheme [extracellular space]. Protoheme transport irreversible out via diffusion (periplasm to extracellular), no gene assigned.
- Tetradecenoate (n-C14:1) [extracellular space] → Tetradecenoate (n-C14:1) [periplasm]. Tetradecenoate transport via facilitated irreversible diffusion (extracellular to periplasm), encoded by BWG_RS11665.
- H+ [periplasm] + Tetracycline [periplasm] → H+ [cytosol] + Tetracycline [extracellular space]. Tetracycline transport via TolC system, encoded by BWG_RS01920 and BWG_RS12315 and BWG_RS15205.
- Tetradecanoate (n-C14:0) [extracellular space] → Tetradecanoate (n-C14:0) [periplasm]. Tetradecanoate transport via facilitated irreversible diffusion (extracellular to periplasm), encoded by BWG_RS11665.
- Uridine [extracellular space] ⇌ Uridine [periplasm]. Uridine transport via diffusion (extracellular to periplasm), encoded by BWG_RS01660.
- 4-Hydroxyphenylacetate [extracellular space] ⇌ 4-Hydroxyphenylacetate [periplasm]. 4-hydroxyphenylacetate transport via diffusion (extracellular to periplasm), encoded by BWG_RS01230 or BWG_RS04355 or BWG_RS06685 or BWG_RS10995.
- Ferric 2,3-dihydroxybenzoylserine [extracellular space] + H+ [periplasm] → Ferric 2,3-dihydroxybenzoylserine [periplasm] + H+ [cytosol]. Ferric 2,3-dihydroxybenzoylserine transport via ton system (extracellular), encoded by (BWG_RS03715 and (BWG_RS05980 and BWG_RS15055 and BWG_RS15060)) or (BWG_RS10715 and (BWG_RS05980 and BWG_RS15055 and BWG_RS15060)).
- Novobiocin [extracellular space] ⇌ Novobiocin [periplasm]. Novobiocin transport via diffusion (extracellular to periplasm), spontaneous (no gene).
- H+ [periplasm] + Novobiocin [periplasm] → H+ [cytosol] + Novobiocin [extracellular space]. Novobiocin transport via TolC system, encoded by BWG_RS01920 and BWG_RS12315 and BWG_RS15205.
- Rifampin [extracellular space] ⇌ Rifampin [periplasm]. Rifampin transport via diffusion (extracellular to periplasm), spontaneous (no gene).
- H+ [periplasm] + Rifampin [periplasm] → H+ [cytosol] + Rifampin [extracellular space]. Rifampin transport via TolC system, encoded by BWG_RS01920 and BWG_RS12315 and BWG_RS15205.

Subsystem: Transport, Outer Membrane